Organism: Saccharomyces cerevisiae S288C
Source: YHTP2008, clusters from affinity purification and mass spectrometry

Subunits:
1. CBF5
2. GAR1
3. NHP2
4. NOP1
5. NOP10

Related known complex: small nucleolar ribonucleoprotein complex; rRNA splicing; Tubulin-associated proteins; Nop56p/Nop1p complex; box H/ACA snoRNP complex (do we I need to inlcude these?)

Complex: High-throughput cluster 124